Organism: Escherichia coli K-12 MG1655
Location: Cell inner membrane; Multi-pass membrane protein
General function: Involved in transporter activity
Specific function: Probably part of a binding-protein-dependent transport system. Probably responsible for the translocation of the substrate across the membrane

## Gene Ontology
Component: cell part; membrane
Function: transporter activity
Process: establishment of localization; transport

## References
PMID 9278503, PMID 15919996, PMID 16738553, PMID 9097040

Protein: Inner membrane ABC transporter permease protein yejB (yejB, b2178, UniProt P0AFU0)